LINC02232 (Homo sapiens): relations recorded in Comparative Toxicogenomics Database

LINC02232 is affected by formaldehyde [PMID 27905399].